A glycan

[Properties]
Mass: 1914.7 (Asn)
Composition: (Gal)2 (GlcNAc)4 (Man)3 (Neu5Ac)1 (Asn)1

The glycan described above: (Gal)2 (GlcNAc)4 (Man)3 (Neu5Ac)1 (Asn)1
KEGG glycan G11408

[Cross-references]
CCSD
:
1743
3896
8122
8178
8179
10835
25463
43571
46717
GlyTouCan:
G91365ZQ
JCGGDB:
JCGG-STR011326

[References]
Dell A et al. Structural analysis of the oligosaccharides derived from glycodelin, a human glycoprotein with potent immunosuppressive and contraceptive activities. J Biol Chem 270:24116-26 (1995) PMID:7592613
